MNXR182782: TrnRxn_cpd30691

Reaction: ammonium nitrate (MNXM152231) [side 1] = ammonium nitrate (MNXM152231) [side 2]
Mass and charge balanced. Transport between compartments.
Compounds:
- ammonium nitrate (MNXM152231; chebi:63038), H4N2O3, charge 0, SMILES O=[N+]([O-])[O-].[H][N+]([H])([H])[H]

The same reaction in each source database:
- ModelSEED rxn39177 (TrnRxn_cpd30691): Ammonium Nitrate [inside] = Ammonium Nitrate [outside]
